SynGO synapse annotation of Marcks
Organism: Rattus norvegicus
Type: Gene Ontology causal activity model
Rationale: Preembedding immuno-EM reveals the presence of immunoreactivityfor MARCKS in some dendrites and spines in the cingulate cortex and hypothalamus (Fig.11-13). Heavy immunoreactivity was often associated with the cytoplasmic surface of the plasma membrane (Fig 11A, Fig. 13A). MARCKS is myristoylated and interacts additionally via a cluster of basic residues through electrostatic interactions with the plasma membrane (myristoyl-electrostatic switch). Therefore the term "anchored component of the postsynaptic PM" was chosen. An affinity purified antibody against rat MARCKS was generated in the study and the specificity of the antibody was confirmed by Western Blot (Fig. 1). No KO-control. 21/8/2017 Pim - myristoylation used to infer 'anchored component of presynaptic membrane (GO:0099026)'. Experimental description: Male Sprague-Dawley rats (150 gm) were anesthetized with ...

Annotated activities:
1. activity of Marcks [PMID 2332803]
   occurs in: postsynaptic membrane (part of hypothalamus) [PMID 2332803]

2. activity of Marcks [PMID 2332803]
   occurs in: postsynaptic membrane (part of cerebral cortex) [PMID 2332803]

Gene products: Marcks